A lipid-related gene of Mus musculus (LIPID MAPS Proteome Database).

EC Number: 3.1.3.4
Summary: The protein encoded by this gene is a lipid phosphate phosphohydrolase. It is an integral membrane protein that catalyzes the conversion of phosphatidic acid to diacylglycerol and inorganic phosphate. The transcript is expressed at high levels in lung, liver, and kidney and at low levels in brain and heart. Null mutant mice are viable and fertile and display no overt phenotypic defects. Alternative splicing results in multiple transcript variants. [provided by RefSeq, Oct 2014]
Catalytic Activity: A 1,2-diacylglycerol 3-phosphate + H(2)O = a 1,2-diacyl-sn-glycerol + phosphate.
Function: Catalyzes the conversion of phosphatidic acid (PA) to diacylglycerol (DG). In addition it hydrolyzes lysophosphatidic acid (LPA), ceramide-1-phosphate (C-1-P) and sphingosine-1- phosphate (S-1-P) (By similarity). {ECO:0000250}.
Similarity: Belongs to the PA-phosphatase related phosphoesterase family. {ECO:0000305}.
Subcellular Location: Membrane; Multi-pass membrane protein.
Subunit: Homodimer. {ECO:0000250}.
Tissue Specificity: Expressed at high levels in lung, liver and kidney; at low levels in heart and brain, and was not detected in skeletal muscle.
KEGG pathways: Fat digestion and absorption; Fc gamma R-mediated phagocytosis; Sphingolipid metabolism
GO function: phosphatidate phosphatase activity (ISS)
GO process: dephosphorylation (ISS)
GO component: integral component of membrane (IEA)
Domains: Lipid phosphate phosphohydrolase 2; Phosphatidic acid phosphatase type 2/haloperoxidase

Name of this entry: Ppap2c, phosphatidic acid phosphatase type 2C (Mus musculus).